# DIXDC1
Organism: Homo sapiens
Identifier: Q155Q3
Protein name: Dixin

Regulation collected from pathway and interaction resources:
- MARK1 (Serine/threonine-protein kinase MARK1) acts on DIXDC1 [PhosphoSite, REACH, Sparser; PMID 27829159, 25042806]
- CREB1 (Cyclic AMP-responsive element-binding protein 1) activates DIXDC1 [SPIKE; PMID 20864035]
- MAP3K4 (Mitogen-activated protein kinase kinase kinase 4) acts on DIXDC1 [HPRD, NetPath, PhosphoPoint, SPIKE, Wang; PMID 15262978]
- Signalling regulators without a cited paper, each activates DIXDC1: PRKACA [KEGG]
- AR (Androgen receptor) regulates transcription of DIXDC1 [HTRIdb; PMID 20610535]
- E2F4 (Transcription factor E2F4) regulates transcription of DIXDC1 [HTRIdb; PMID 17531812]
- hsa-miR-1246 targets the mRNA of DIXDC1 [miRTarBase; PMID 38287447]
- Phosphorylation at Ser381 by MARK1 [PhosphoSite]
- Phosphorylation at Ser592 by MARK1 [PhosphoSite, REACH, Sparser; PMID 25042806]
- Binding partners, no direction known: DVL2 [NetPath, SPIKE, Wang; PMID 15262978]; MMP13 [KEGG]; NDEL1 [HINT, IntAct, SPIKE; PMID 33961781, 17043677, 31413325, 17145710]

Intercellular roles and location: intracellular
NetPath pathways: Wnt
SignaLink pathways: WNT